Caption: Leucokinin increases the paracellular Cl– conductance in Malpighian tubules of Aedes aegypti. (A,B) Leucokinin-VIII increases the transepithelial secretion of both NaCl and KCl. Numbers in red indicate a statistical significant difference (P<0.05) from controls; (C) electrophysiological effects of LK-VIII on the transepithelial voltage (Vt) and resistance (Rt) and on the basolateral and apical membrane voltages (Vbl, Va) indicate a transepithelial short-circuit brought about by the sudden increase in paracellular Cl– conductance; (D) model of transepithelial electrolyte secretion in Aedes Malpighian tubules. The transepithelial transport of Na+ and K+ is active and mediated by principal cells; the transepithelial transport of Cl– is passive and mediated by the paracellular pathway and stellate cells. However, under conditions of diuresis triggered by aedeskinin or kinin isoforms, the transcellular and paracellular pathways are electrically so well coupled that the rates of transcellular cation secretion and paracellular anion secretion are equivalent (; ; ; ).
Paper: Signaling to the apical membrane and to the paracellular pathway: changes  in the cytosolic proteome of Aedes Malpighian tubules. Klaus W. Beyenbach, et al. J Exp Biol. 2009 Feb 1;212(3):329-340. PMC2727076, F1
Pathway figure: Leucokinin increases the paracellular Cl– conductance in  Malpighian tubules of Aedes aegypti
